SH2D3A (SH2 domain containing 3A)
Signalling relations curated in SPIKE. Organism: Homo sapiens.

- Interacts with: SFN [PMID 15778465]; ERBB2 [PMID 16273093]